Biosynthesis of bicereucin in Bacillus cereus SJ1

Organism: Bacillus cereus SJ1 (NCBI taxon 699184)
Biosynthetic class: ribosomal, RiPP
Locus: ADFM01000043.1, positions 59854-70655
Annotation: completeness unknown, quality questionable.

Compounds
- bicereucin: bioactivity: antibacterial

Genes, in cluster order
- BCSJ1_09293 (EFI65088.1): AraC family transcriptional regulator
- BCSJ1_09298 (EFI65089.1): cytolysin immunity CylI domain protein
- BCSJ1_09303 (EFI65090.1): NADPH-dependent FMN reductase
- BCSJ1_09308 (EFI65091.1): lantibiotic modifying enzyme. predicted role: biosynthetic, additional; domains LANC_like
- BCSJ1_09313 (EFI65092.1): lantibiotic modifying enzyme
- BCSJ1_09318 (EFI65093.1): lantibiotic modifying enzyme. predicted role: biosynthetic, additional; domains DUF4135
- BCSJ1_09323 (EFI65094.1): hypothetical protein
- BCSJ1_09328 (EFI65095.1): hypothetical protein. predicted role: biosynthetic; domains cypemycin
- BCSJ1_09333 (EFI65096.1): hypothetical protein
- BCSJ1_09338 (EFI65097.1): lantibiotic transport protein. predicted role: transport; domains Peptidase_C39
- BCSJ1_09343 (EFI65098.1): MutP. predicted role: biosynthetic, additional; domains Peptidase_S8

References: PMID 27074593